SynGO synapse annotation of Tent2
Organism: Rattus norvegicus
Type: Gene Ontology causal activity model
Rationale: [Fig.2: "Gld2 regulates basal and NMDA-induced dendritic poly(A)" - "NMDA treatment (100 nM, 30 seconds) increased dendritic oligo(dT) FISH intensity by 55% in distal regions as compared to control (Figure 2B), which was abrogated by the NMDAR antagonist APV (data not shown). NMDA did not affect dendritic αCaMKII mRNA levels (Figure 2B,S2B), indicating negligible transcript transport to distal dendrites during the brief stimulation. To determine if dendritic polyadenylation was sensitive to Gld2, neurons were transduced with lentiviruses expressing Gld2 shRNA or a control (Figure S5). Depletion of Gld2 reduced dendritic oligo(dT) FISH signals relative to controls (Figure 2C,D), indicating that this enzyme regulates dendritic polyadenylation."] [Fig.4: "Identification of mRNAs whose polyadenylation is controlled by Gld2" - "The data presented above imply that Gld2 controls dendritic polyadenylation and translation of specific mRNAs. To identify them, RNA was extracted from hippocampal neurons transduced with Gld2 shRNA-expressing or control lentivirus...Twenty-seven of these mRNAs have been implicated in synaptic plasticity and/or nervous system disorders; five were selected and the microarray data were validated by qRTPCR (Figure 4C). HuD (RNA binding protein) and Neto2 (kainate receptor modulator) mRNAs were reduced in the total and poly(A) RNA fractions following Gld2 knockdown, suggesting that they became unstable or their transcription was indirectly reduced upon Gld2 depletion. NR2A (NMDAR subunit) and Ago3 (Piwi protein) mRNAs were reduced only in the poly(A) RNA fraction, suggesting that their poly(A) tails were shortened by Gld2 depletion without affecting stability..."] Fig.5: "Bidirectional control of NR2A protein expression by Gld2 and Ngd" - "Upon Gld2 knockdown in hippocampal neurons, HuD and NR2A protein levels decreased by 27% and 31%, respectively (neither tubulin nor HuR was significantly affected) (Figure 5A). Conversely, depletion of Ngd, a translational repressor that inhibits eIF4F assembly (Jung et al. 2006), resulted in a 40% increase in NR2A (HuD was not measured; note that although tubulin was unaffected, the NMDAR subunit NR1 increased by ~20%) (Figure 5B). To determine if this regulation occurs in dendrites, we performed immunocytochemistry for NR2A following depletion of Gld2 or Ngd. While NR1 signal was not significantly altered, depletion of Gld2 reduced dendritic NR2A by ~20% and depletion of Ngd increased it by 30% (Figure 5C,D)." Fig.6: "NMDA induces Gld2-dependent polyadenylation and translation of NR2A mRNA" [Fig.7: "shRNA-mediated knockdown of Gld2 and Ngd impair LTP at medial perforant pathway to DG granule cell synapses"]. Experimental description: - "Rat hippocampal neuron cultures were prepared as described"

Annotated activities:
1. activity of Tent2 [RNAi, cell fractionation, cell-based assay, confocal microscopy, qualitative western immunoblotting: PMID 22727665]
   part of: regulation of translation at postsynapse (occurs in glutamatergic synapse (part of hippocampal formation)) [PMID 22727665]

Gene products: Tent2